Organism: Synechococcus sp. (strain ATCC 27144 / PCC 6301 / SAUG 1402/1) (Anacystis nidulans)

Member: S-adenosylmethionine:tRNA ribosyltransferase-isomerase, gene queA (syc1755_c), UniProt Q5N175, EC 2.4.99.17
  7-aminomethyl-7-carbaguanosine(34) in tRNA + S-adenosyl-L-methionine = epoxyqueuosine(34) in tRNA + adenine + L-methionine + 2 H(+) [RHEA:32155]
  Location: Cytoplasm
  Function: Transfers and isomerizes the ribose moiety from AdoMet to the 7-aminomethyl group of 7-deazaguanine (preQ1-tRNA) to give epoxyqueuosine (oQ-tRNA).
  Evidence for the pathway: by sequence model
Member: NADPH-dependent 7-cyano-7-deazaguanine reductase, gene queF (syc2250_d), UniProt Q5MZT0, EC 1.7.1.13
  7-aminomethyl-7-carbaguanine + 2 NADP(+) = 7-cyano-7-carbaguanine + 2 NADPH + 3 H(+) [RHEA:13409]
  Location: Cytoplasm
  Evidence for the pathway: by sequence model

Pathway: tRNA-queuosine biosynthesis (trna modification) in Synechococcus sp. (strain ATCC 27144 / PCC 6301 / SAUG 1402/1) (Anacystis nidulans).
